MNXR166784: hormone-sensitive lipase

Reaction: a fatty acid + a monoacylglycerol = a diacylglycerol + H2O
Not balanced or not checked.
EC numbers: 3.1.1.79 (hormone-sensitive lipase)

The same reaction in each source database:
- Rhea 32731: a diacylglycerol + H2O = a monoacylglycerol + a fatty acid + H(+)
